# copper(I):oxygen oxidoreductase
KEGG reaction R12925

## Equation
4 Cu+ + 4 H+ + Oxygen <=> 4 Cu2+ + 2 H2O

## Compounds
  H2O (C00001, H2O)
  Oxygen (C00007, O2)
  H+ (C00080, H)
  Cu+ (C22423, Cu)
  Cu2+ (C22424, Cu)

## Enzymes
  cuproxidase (EC 1.16.3.4)

## Cross-references
  RHEA: 30086
